DAHP (cpd02857) in ModelSEED biochemistry

formula C7H10O10P, charge -3, mass 286.0; SMILES O=C([O-])C(=O)C[C@@H](O)[C@H](O)[C@H](O)COP(=O)([O-])[O-]; InChIKey PJWIPEXIFFQAQZ-PUFIMZNGSA-K

Synonyms: 2-Dahp; 2-Dehydro-3-deoxy-D-arabino-heptonate 7-phosphate; 2-Dehydro-3-deoxy-D-arabino-heptonate7-phosphate; 2-dehydro-3-deoxy-D-arabino-heptonate 7-phosphate; 3-Deoxy-D-arabino-hept-2-ulosonate 7-phosphate; 3-Deoxy-D-arabino-heptulosonic acid 7-phosphate; 3-Deoxy-arabino-heptulonate 7-phosphate; 3-deoxy-7-O-phosphono-D-arabino-hept-2-ulosonate

KEGG C04691; MetaCyc 3-DEOXY-D-ARABINO-HEPTULOSONATE-7-P; ChEBI 58394; BiGG 2dda7p

Formed in:
- H2O + Phosphoenolpyruvate + D-Erythrose4-phosphate => Phosphate + DAHP (rxn01332, EC 2.5.1.54, 4.1.2.15)
- DAHP [inside] <=> DAHP [outside] (rxn09807)
Consumed in:
- DAHP => Phosphate + 5-Dehydroquinate (rxn02212, EC 4.2.3.4)
- DAHP <=> 3-deoxy-D-arabino-heptulopyranuronate 7-phosphate (rxn60728)